Text mining of the figure suggests these Homo sapiens genes: MAPK14, MAPK8, CD3G, MAPK1, MAPK11, MAPK13, CD247, LCP2, CD3E, TRA, MAPK9, MAPK10, MAPK3, TBX21, CD28, CD3D, TRD, TRB, TRG, ZAP70, MAPK12, NFKBIA

Caption: A schematic diagram of a memory CD4 T cell is shown with surface TCR and CD28. TCR engagement triggers sequential signals through CD3, ZAP-70 and SLP-76 as shown. Two pathways then diverge distal to SLP-76 that couple to IFN-γ gene transcription in the nucleus. The Late pathway (right side) requires both TCR and CD28 engagement, occurs following sustained activation and is associated with an accumulation of MAP kinase and distal phosphorylation and upregulation of T-bet expression. The Rapid pathway (left side) does not require CD28 costimulation, and is not associated with increased distal phosphorylation or T-bet upregulation. This rapid pathway requires NF[kappa]B transcriptional activity.
Paper: Biochemical Signaling Pathways for Memory T cell Recall. Donna L. Farber. Semin Immunol. ;21(2):84-91. PMC2683752, F3
Pathway figure: Biochemical Signaling Pathways for Memory T cell Recall
